pentabromodiphenyl ether
Xenopus tropicalis, Comparative Toxicogenomics Database, MeSH C086401

Effects on cell and tissue processes:
- pentabromodiphenyl ether results in decreased female gonad development, in Embryo, Nonmammalian, Ovary (PMID 31393593)
- pentabromodiphenyl ether results in increased female sex differentiation (PMID 31393593)
- pentabromodiphenyl ether results in decreased male sex differentiation (PMID 31393593)
- [pentabromodiphenyl ether results in increased negative regulation of androgen secretion] which results in decreased secretion of Dihydrotestosterone, in Gonads, Plasma (PMID 31393593)
- pentabromodiphenyl ether results in increased negative regulation of oocyte development, in Embryo, Nonmammalian, Ovary, Oocytes (PMID 31393593)
- [pentabromodiphenyl ether results in increased negative regulation of testosterone secretion] which results in decreased secretion of Testosterone, in Gonads, Plasma (PMID 31393593)
- [pentabromodiphenyl ether results in increased positive regulation of estradiol secretion] which results in increased secretion of Estradiol, in Gonads (PMID 31393593)
- pentabromodiphenyl ether results in increased positive regulation of necrotic cell death, in Liver (PMID 31393593)
- pentabromodiphenyl ether results in increased positive regulation of necrotic cell death, in Embryo, Nonmammalian, Ovary, Oocytes (PMID 31393593)
